# Voltage-dependent L-type calcium channel subunit beta-1 (gene CACNB1, UniProt Q02641, HMDBP07499, locus 17q21-q22); also called CAB1, Calcium channel voltage-dependent subunit beta 1

Organism: Homo sapiens
Location: Cell membrane; Peripheral membrane protein; Cytoplasmic side; sarcolemma
General function: Involved in voltage-gated calcium channel activity
Specific function: The beta subunit of voltage-dependent calcium channels contributes to the function of the calcium channel by increasing peak calcium current, shifting the voltage dependencies of activation and inactivation, modulating G protein inhibition and controlling the alpha-1 subunit membrane targeting
Domains: Guanylate_kin (PF00625), VGCC_beta4Aa_N (PF12052)

## Pathways
3-Methylthiofentanyl Action Pathway (SMP00679); Acebutolol Action Pathway (SMP00296); Alfentanil Action Pathway (SMP00413); Alprenolol Action Pathway (SMP00297); Alvimopan Action Pathway (SMP00685); Amiodarone Action Pathway (SMP00665); Amlodipine Action Pathway (SMP00376); Anileridine Action Pathway (SMP00674); Arbutamine Action Pathway (SMP00664); Atenolol Action Pathway (SMP00298); Benzocaine Action Pathway (SMP00392); Betaxolol Action Pathway (SMP00299); Bevantolol Action Pathway (SMP00668); Bisoprolol Action Pathway (SMP00300); Bopindolol Action Pathway (SMP00657); Bupivacaine Action Pathway (SMP00393); Bupranolol Action Pathway (SMP00670); Buprenorphine Action Pathway (SMP00684); Carfentanil Action Pathway (SMP00414); Carteolol Action Pathway (SMP00658); Carvedilol Action Pathway (SMP00367); Chloroprocaine Action Pathway (SMP00394); Citalopram Action Pathway (SMP00424); Cocaine Action Pathway (SMP00395); Codeine Action Pathway (SMP00405); Desipramine Action Pathway (SMP00423); Dezocine Action Pathway (SMP00676); Dibucaine Action Pathway (SMP00396); Dihydromorphine Action Pathway (SMP00689); Diltiazem Action Pathway (SMP00359); Dimethylthiambutene Action Pathway (SMP00680); Diphenoxylate Action Pathway (SMP00675); Disopyramide Action Pathway (SMP00325); Dobutamine Action Pathway (SMP00662); Epinephrine Action Pathway (SMP00661); Escitalopram Action Pathway (SMP00425); Esmolol Action Pathway (SMP00301); Ethylmorphine Action Pathway (SMP00681); Felodipine Action Pathway (SMP00377); Felodipine Metabolism Pathway (SMP00619); Fentanyl Action Pathway (SMP00415); Flecainide Action Pathway (SMP00331); Fluoxetine Action Pathway (SMP00426); Fosphenytoin (Antiarrhythmic) Action Pathway (SMP00326); Glibenclamide Action Pathway (SMP00460); Gliclazide Action Pathway (SMP00461); Heroin Action Pathway (SMP00407); Hydrocodone Action Pathway (SMP00411); Hydromorphone Action Pathway (SMP00410); Ibutilide Action Pathway (SMP00332); Imipramine Action Pathway (SMP00422); Isoprenaline Action Pathway (SMP00663); Isradipine Action Pathway (SMP00378); Ketobemidone  Action Pathway (SMP00690); Labetalol Action Pathway (SMP00368); Levallorphan Action Pathway (SMP00683); Levobunolol Action Pathway (SMP00666); Levobupivacaine Action Pathway (SMP00397); Levomethadyl Acetate Action Action Pathway (SMP00677); Levorphanol Action Pathway (SMP00673); Lidocaine (Antiarrhythmic) Action Pathway (SMP00328); Lidocaine (Local Anaesthetic) Action Pathway (SMP00398); Mepivacaine Action Pathway (SMP00399); Methadone Action Pathway (SMP00408); Methadyl Acetate Action Pathway (SMP00678); Metipranolol Action Pathway (SMP00667); Metoprolol Action Pathway (SMP00302); Mexiletine Action Pathway (SMP00329); Morphine Action Pathway (SMP00406); Muscle/Heart Contraction (SMP00588); Nadolol Action Pathway (SMP00303); Nalbuphine Action Pathway (SMP00691); Naloxone Action Pathway (SMP00688); Naltrexone Action Pathway (SMP00687); Nateglinide Action Pathway (SMP00453); Nebivolol Action Pathway (SMP00366); Nicotine Action Pathway (SMP00431); Nifedipine Action Pathway (SMP00379); Nimodipine Action Pathway (SMP00380); Nisoldipine Action Pathway (SMP00381); Nitrendipine Action Pathway (SMP00382); Oxprenolol Action Pathway (SMP00304); Oxybuprocaine Action Pathway (SMP00400); Oxycodone Action Pathway (SMP00409); Oxymorphone Action Pathway (SMP00412); Pancreas Function (SMP00643); Penbutolol Action Pathway (SMP00305); Pentazocine Action Pathway (SMP00686); Phenytoin (Antiarrhythmic) Action Pathway (SMP00327); Pindolol Action Pathway (SMP00306); Practolol Action Pathway (SMP00669); Prilocaine Action Pathway (SMP00401); Procainamide (Antiarrhythmic) Action Pathway (SMP00324); Procaine Action Pathway (SMP00402); Proparacaine Action Pathway (SMP00403); Propoxyphene Action Pathway (SMP00672); Propranolol Action Pathway (SMP00307); Quinidine Action Pathway (SMP00323); Remifentanil Action Pathway (SMP00416); Repaglinide Action Pathway (SMP00454); Ropivacaine Action Pathway (SMP00404); Sotalol Action Pathway (SMP00660); Sufentanil Action Pathway (SMP00417); Timolol Action Pathway (SMP00659); Tocainide Action Pathway (SMP00330); Tramadol Action Action Pathway (SMP00671); Verapamil Action Pathway (SMP00375)

## Associated metabolites
Calcium; Verapamil; Ibutilide (PMID 15926871, 9257085); Nimodipine (PMID 20334460, 20335610, 19844625, 20661350, 17705883); O-Desmethylverapamil (D-702) (PMID 19125880); Ethanol (PMID 12970385)

## Gene Ontology
Function: cation channel activity; voltage-gated calcium channel activity; calcium channel activity; transporter activity; ion channel activity; ion transmembrane transporter activity; substrate-specific transmembrane transporter activity; transmembrane transporter activity
Process: transport; di-, tri-valent inorganic cation transport; divalent metal ion transport; calcium ion transport; cation transport; ion transport; establishment of localization

## References
PMID 14702039, PMID 15489334, PMID 17081983, PMID 16959974, PMID 1309651, PMID 8107964, PMID 1385409, PMID 7916667, PMID 8905728, PMID 10624822, PMID 8395940